(-)-delta-cadinene synthase
EC 4.2.3.97
Class: Lyases > Carbon-oxygen lyases > Acting on phosphates
Systematic name: (2E,6E)-farnesyl-diphosphate diphosphate-lyase (cyclizing, (-)-delta-cadinene-forming)

Reaction:
* (2E,6E)-farnesyl diphosphate = (-)-delta-cadinene + diphosphate

Reactions in KEGG:
* trans,trans-Farnesyl diphosphate <=> (-)-delta-Cadinene + Diphosphate (R09897)

Substrates:
* (2E,6E)-farnesyl diphosphate

Products:
* (-)-delta-cadinene; diphosphate

Comment:
* The cyclization mechanism involves an intermediate nerolidyl diphosphate leading to a helminthogermacradienyl cation. Following a 1,3-hydride shift of the original 1-pro-S hydrogen of (2E,6E)-farnesyl diphosphate, cyclization and deprotonation gives (-)-delta-cadinene.

Orthologs:
* (-)-delta-cadinene synthase (K21978)

History:
* EC 4.2.3.97 created 2012

References:
* Hu Y et al. Genome mining in Streptomyces clavuligerus: expression and biochemical characterization of two new cryptic sesquiterpene synthases. Chem Biol 18:32-7 (2011) PMID:21276937
